glucosinolate biosynthesis from dihomomethionine

Organism: Arabidopsis thaliana
Source: AraCyc 15.0

Reactions in order:
1. L-dihomomethionine + 2 oxygen + 2 reduced [NADPH-hemoprotein reductase] => (E)-5-(methylthio)pentanaldoxime + 3 H2O + CO2 + 2 oxidized [NADPH-hemoprotein reductase] (EC 1.14.14; RXNQT-4309)
   enzyme: AT1G79370.1, encoded by AT1G79370.1; evidence: computational
   enzyme: CYP79F2, encoded by AT1G16400.1; located in endoplasmic reticulum; evidence: computational
   enzyme: AT1G58260.1, encoded by AT1G58260.1; evidence: computational
   enzyme: CYP79F1 dihomomethionine monooxygenase, encoded by AT1G16410.1; Km L-dihomomethionine 34 µM; located in endoplasmic reticulum; evidence: experimental, PMID 12609033
2. (E)-5-(methylthio)pentanaldoxime + oxygen + a reduced [NADPH-hemoprotein reductase] => 1-aci-nitro-5-(methylsulfanyl)pentane + an oxidized [NADPH-hemoprotein reductase] + H2O (RXN-11415)
   enzyme: CYP83A1 5-methylthiopentanaldoxime monooxygenase, encoded by AT4G13770.1; evidence: experimental, PMID 12970475
3. 1-aci-nitro-5-(methylsulfanyl)pentane + glutathione => (E)-1-(glutathione-S-yl)-5-(methylthio)-pentylhydroximate + H2O (RXN-11423; spontaneous)
4. (E)-1-(glutathione-S-yl)-5-(methylthio)-pentylhydroximate + H2O => (E)-1-(glycylcystein-S-yl)-5-(methylthio)-pentylhydroximate + L-glutamate (EC 3.4.19; RXN-11431)
   no enzyme is linked to this step in the database
5. (E)-1-(glycylcystein-S-yl)-5-(methylthio)-pentylhydroximate + H2O => 5-(methylthio)pentyl-thiohydroximate + L-seryl-glycine (EC 4.4.1; RXN-11439)
   enzyme: (E)-1-(glycylcystein-S-yl)-5-(methylthio)-pentylhydroximate C-S lyase, encoded by AT2G24850.1, AT4G28420.2, AT4G28410.1; evidence: computational
   enzyme: alkylthiohydroximate C-S lyase, encoded by AT2G20610.1; evidence: experimental, PMID 14871316
6. UDP-α-D-glucose + 5-(methylthio)pentyl-thiohydroximate => H+ + 4-(methylthio)butyldesulfoglucosinolate + UDP (EC 2.4.1.195; RXNQT-4324)
   enzyme: UDP-glucose:thiohydroximate S-glucosyltransferase, encoded by AT1G24100.1; evidence: experimental, PMID 15584955
   enzyme: N-hydroxythioamide S-β-glucosyltransferase, encoded by UGT74F1 (AT2G43840.2); evidence: computational
7. 4-(methylthio)butyldesulfoglucosinolate + 3'-phosphoadenylyl-sulfate => adenosine 3',5'-bisphosphate + H+ + 4-(methylthio)butyl glucosinolate (EC 2.8.2; RXNQT-4329)
   enzyme: 4-methylthiobutyldesulfoglucosinolate sulfotransferase, encoded by AtSOT17 (AT1G18590.1); Km 4-(methylthio)butyldesulfoglucosinolate 65 µM; evidence: experimental, PMID 19077143
   enzyme: 4-methylthiobutyldesulfoglucosinolate sulfotransferase, encoded by AtSOT16 (AT1G74100.1); Km 4-(methylthio)butyldesulfoglucosinolate 80 µM; evidence: experimental, PMID 19077143
   enzyme: 4-methylthiobutyldesulfoglucosinolate sulfotransferase, encoded by AtSOT18 (AT1G74090.1); Km 4-(methylthio)butyldesulfoglucosinolate 43 µM; evidence: experimental, PMID 19077143
8. 4-(methylthio)butyl glucosinolate + oxygen + NADPH + H+ => glucoraphanin + H2O + NADP+ (EC 1.14.13; RXNQT-4334)
   enzyme: 4-(methylthio)butylglucosinolate S-oxygenase, encoded by AT1G62540.2; evidence: computational
   enzyme: monooxygenase, encoded by AT1G12160.1, AT1G12130.1, AT1G62620.1, AT1G63370.1, AT1G62580.1, AT1G62600.1; evidence: computational
   enzyme: 4-methylthiobutylglucosinolate S-oxygenase, encoded by GS-OX3 (AT1G62560.1), GS-OX2 (AT1G62540.1), GS-OX4 (AT1G62570.1), GS-OX1 (AT1G65860.1); evidence: experimental, PMID 18799661
   enzyme: 4-methylthiobutylglucosinolate S-oxygenase, encoded by AT5G61290.1, AT1G63390.1, AT5G07800.1; evidence: computational
9. glucoraphanin + oxygen => H+ + gluconapin + methanesulfonate (EC 1.14.11; RXNQT-4341)
   enzyme: 4-(methylsulfinyl)butyl glucosinolate dioxygenase, encoded by AT1G28030.1, AT1G52810.1, AT1G52800.1, AT1G80320.1, AT4G03070.1, AT1G15540.3, AT1G52820.1; evidence: computational
   enzyme: 4-methylsulfinylbutylglucosinolate dioxygenase, encoded by AOP2 (AT4G03060.1); evidence: experimental, PMID 11251105
10. gluconapin + oxygen + a reduced electron acceptor => ξ-progoitrin + H2O + an oxidized electron acceptor (RXNQT-4343)
   enzyme: 3-butenylglucosinolate 2-hydroxylase, encoded by AT1G03400.2, AT2G30840.1, AT5G43440.1, AT1G06620.1, AT5G59530.1, AT3G61400.1, AT1G06640.1, AT1G03410.1, AT1G06650.2, AT1G06645.1, AT1G04350.1, AT5G59540.1, AT1G04380.1, AT5G43450.1, AT2G30830.1; evidence: computational
   enzyme: 3-butenylglucosinolate 2-hydroxylase, encoded by AT2G25450.1; evidence: experimental, PMID 18945935. Note: The Arabidopsis ecotype Col does not contain 2-hydroxy-3-butenylglucosinolate due to the lack of its precursor 3-butenylglucosinolate. But Col has a functional 3-butenylglucosinolate 2-hydroxylase. After introducing a functional AOP2 (for generating in vivo the precursor 3-butenylglucosinolate), both 3-butenylglucosinolate and 2-hydroxy-3-butenylglucosinolate were accumulated.
11. ξ-progoitrin + sinapoyl-CoA => 2-sinapoyloxy-3-butenylglucosinolate + coenzyme A (RXN-11450)
   no enzyme is linked to this step in the database
12. ξ-progoitrin + benzoyl-CoA => 2-benzoyloxy-3-butenylglucosinolate + coenzyme A (RXN-11448)
   no enzyme is linked to this step in the database
   follows step 10
13. glucoraphanin => 4-hydroxybutylglucosinolate (RXNQT-4340)
   no enzyme is linked to this step in the database
   follows step 8
14. 4-hydroxybutylglucosinolate + sinapoyl-CoA => 4-sinapoyloxybutylglucosinolate + coenzyme A (RXN-11449)
   no enzyme is linked to this step in the database
15. 4-hydroxybutylglucosinolate + benzoyl-CoA => 4-benzoyloxybutylglucosinolate + coenzyme A (RXN-11447)
   no enzyme is linked to this step in the database
   follows step 13

Genes (52): CYP79C1, CYP79F2, CYP79C2, CYP79F1, CYP83A1, TAT3, AT4G28420, SUR1, AT4G28410, UGT74B1, UGT74F1, SOT17, SOT16, SOT18, FMO GS-OX2, AT1G12160, AT1G12130, FMO GS-OX3, AT5G61290, AT1G62620, AT1G63370, FMO GS-OX4, NOGC1, AT1G63390, FMO GS-OX1, AT1G62600, AT5G07800, AT1G28030, AT1G52810, AT1G52800, AOP2, AT1G80320, AOP1, AT1G15540, AT1G52820, AT1G03400, AT2G30840, AT2G25450, AT5G43440, AT1G06620, AT5G59530, AT3G61400, AT1G06640, 2A6, AT1G06650, AT1G06645, AT1G04350, AT5G59540, AT1G04380, AT5G43450, AT2G30830, GGT4

Identifier: PWYQT-4471
Synonyms: test
Pathway class: Glucosinolate Biosynthesis
Linked pathways: 6-(methylthio)-2-oxohexanoate -> aliphatic glucosinolate biosynthesis, side chain elongation cycle
Evidence: experimental
References: PMID 19483696, 20303821, 18799661

Summary:
Glucosinolates are nitrogen and sulfur containing secondary metabolites found mainly in the order Capparales, which includes crop plants such as oilseed rape, and the model plant Arabidopsis of the Brassicaceae family. Glucosinolates play an important role in plant defense. They also give the typical sharp taste and odor to many members of the Brassicaceae family such as mustard.

Glucosinolates are derived from amino acids including methionine, phenylalanine and tyrosine, or tryptophan and are grouped into aliphatic, aromatic, and indolic glucosinolates, respectively. Most of our knowledge on glucosinolate metabolism came from studies in Arabidopsis. Arabidopsis accumulates over 30 different glucosinolates, of which the majority are aliphatic glucosinolates derived from chain elongated methionine (range from homomethionine to hexahomomethionine) (compare aliphatic glucosinolate biosynthesis, side chain elongation cycle). The profile of these glucosinolates varies a lot among Arabidopsis ecotypes, a result of allelic variation of the genes involved in glucosinolate biosynthesis.

The conversion of aldoxime to thiohydroximate in glucosinolate biosynthesis involves the incorporation of reduced sulfur. Cysteine was previously suggested to be the sulfur-donor. Recent evidence indicates, however, glutathione is more likely to be the sulfur-donating molecule [PMID 19483696].
